GP1BA
Type: protein
Organism: Homo sapiens
Identifier: P07359
Protein name: Platelet glycoprotein Ib alpha chain

Curated causal relations that act on it:
- GATA1 (Erythroid transcription factor) increases the expression of GP1BA by transcriptional regulation (indirect).
  Evidence (PMID 17725493; Homo sapiens): We and others have previously shown that RUNX1 and GATA-1 physically interact and cooperate in the activation of megakaryocytic promoters such as alpha IIb integrin and glycoprotein Ibalpha.
- RUNX1 (Runt-related transcription factor 1) increases the expression of GP1BA by transcriptional regulation (indirect).
  Evidence (PMID 17725493; Homo sapiens): We and others have previously shown that RUNX1 and GATA-1 physically interact and cooperate in the activation of megakaryocytic promoters such as alpha IIb integrin and glycoprotein Ibalpha.
- ADAM17 (Disintegrin and metalloproteinase domain-containing protein 17) down-regulates the activity of GP1BA by cleavage at Val466 (ATSPTILvSATSLIT).
  Evidence (PMID 25297919; Homo sapiens, blood platelet): GPIbα is shed by metalloproteases such as ADAM17, a process that releases a soluble GPIbα fragment termed glycocalicin. ADAM17 cleaves within the GPIbα-based peptide (LRGV465LK) through a mechanism that is only partially understood [42]. GPIbα shedding has been shown to be constitutive but it can be increased by activation of protein kinases C (PKC) or inhibition of calmodulin [42, 43]. Shedding leads to decreased receptor density